# C2b-C2c:*-X:C2c+X-C2c+X
KEGG reaction class RC00268 (atom-type changes at the reaction centre, the different atoms and the matched atoms)

Substrate-product pairs
Tetrachloroethene / Trichloroethene
1,1-Dichloro-2,2-bis(4-chlorophenyl)ethylene / 1-Chloro-2,2-bis(4'-chlorophenyl)ethylene

Reactions
Tetrachloroethene + 2 H+ <=> Trichloroethene + Hydrochloric acid (R05499)
1,1-Dichloro-2,2-bis(4-chlorophenyl)ethylene <=> 1-Chloro-2,2-bis(4'-chlorophenyl)ethylene + Cl- (R05497)
Trichloroethene + Cl- + Acceptor <=> Tetrachloroethene + Reduced acceptor (R05753)
1,1-Dichloro-2,2-bis(4-chlorophenyl)ethylene + H+ <=> 1-Chloro-2,2-bis(4'-chlorophenyl)ethylene + Cl- (R05268)

Pathways
Chloroalkane and chloroalkene degradation (rn00625)
Metabolic pathways (rn01100)
Microbial metabolism in diverse environments (rn01120)

Orthologs
tetrachloroethene reductive dehalogenase [EC:1.21.99.5] (K21647)
tetrachloroethene reductive dehalogenase membrane anchor (K21648)
